GW274150
Type: synthetic organic

Targets:
Endothelial NOS [NOS3] (inhibitor, inhibition; pIC50 4.5; human; PMID 15163211)
Inducible NOS [NOS2] (inhibitor, inhibition, selective; pIC50 7.2; human; PMID 15163211)
Neuronal NOS [NOS1] (inhibitor, inhibition; pIC50 4.7; human; PMID 15163211)